Candidate Homo sapiens genes, from OCR of the figure and alias matching: CX3CR1, TF, TLR4

Caption: Proposed signaling cascades of curcumin in the spinal glia. Curcumin suppresses the activation of glial cells and inflammatory mediators via modulating the (1) MAPK, (2) NF-κβ, and (3) JAK-STAT pathways. (1) Curcumin regulates the MAPK signaling pathway by suppressing the activation of three major kinases: ERK, p38, and JNK, and at the upstream level, curcumin reduces the expression of CX3CR1 and TLR4 receptor that inhibits the activation of p38 in the MAPK pathway. (2) Curcumin inhibits the NF-κβ pathway via abrogating activation of NF-κβ. At the upstream level NF-κβ pathway, curcumin inhibits the expression of CX3CR1, TLR4, and TNF-α receptors. (3) Curcumin inhibits neuroinflammation by suppressing the phosphorylation of JAK and STAT proteins. Suppression of these pathways inhibits the release of pro-inflammatory mediators and enhances the release of anti-inflammatory mediators by spinal glia. Abbreviations: CX3CR1, CX3C chemokine receptor 1; TLR4, toll-like receptor 4; TNFR1, tumor necrosis factor receptor 1; ERK, extracellular-signal-regulated kinase, JNK, c-Jun N-terminal kinases; TF, transcription factor; NEMO, NF-κβ essential modulator, IKK, IκB kinase; NF-κβ, nuclear factor κ light-chain-enhancer of activated B cells; JAK, Janus kinase; STAT, signal transducer and activator of transcription protein; NO, nitrite oxide; IL, interleukin, PPAR-α, peroxisome proliferator-activated receptor-α.
Paper: Mechanistic Insight into the Effects of Curcumin on Neuroinflammation-Driven Chronic Pain. Hasriadi, et al. Pharmaceuticals (Basel). 2021 Aug;14(8):777. PMC8397941, F3
Pathway figure: Mechanistic Insight into the Effects of Curcumin on Neuroinflammation-Driven Chronic Pain
